Kinetic measurements of one enzymatic reaction
Lysinibacillus sphaericus: phenylalanine dehydrogenase (EC 1.4.1.20), pdh (P23307). Source: Kinetic analysis of phenylalanine dehydrogenase mutants designed for aliphatic amino acid dehydrogenase activity with guidance from homology-based modelling (PMID 14622249).
  forward direction; rate law Michaelis-Menten; pH 10.4, 25 °C; kcat 0.13 ± 0.009 s^-1, kcat/Km(L-Isoleucine) 1000 M^-1 s^-1, Km(L-Isoleucine) 0.00014 ± 2.3e-05 M, concentration(NAD+) 0.0025 M
  forward direction
  reverse direction; rate law Michaelis-Menten; pH 8.6, 25 °C; concentration(NH3) 0.4 M, concentration(NADH) 0.0001 M, kcat/Km((R)-2-Oxo-3-methylpentanoate) 550 M^-1 s^-1, Km((R)-2-Oxo-3-methylpentanoate) 0.013 ± 0.0018 M, kcat 7.2 ± 0.4 s^-1
  reverse direction

Reaction: NAD+ + H2O + L-Isoleucine <-> NADH + H+ + NH3 + (R)-2-Oxo-3-methylpentanoate (SABIO-RK)